Type: protein
Organism: Homo sapiens

Curated causal relations that act on it:
GEM (GTP-binding protein GEM) down-regulates the activity of [this protein] by binding.
  Evidence (PMID 14701738; Homo sapiens): Two functions for Gem have been demonstrated, including inhibition of voltage-gated calcium channel activity and inhibition of Rho kinase-mediated cytoskeletal reorganization, such as stress fiber formation and neurite retraction. These functions for Gem have been ascribed to its interaction with the calcium channel Β subunit and Rho kinase Β, respectively.
  Evidence (PMID 16757346; Chlorocebus aethiops, COS-7 cell): We have found that Gem binds specifically to ROKβ in the coiled‐coil domain adjacent to the Rho binding site. The interaction between Gem and ROKβ leads to inhibition of MLC and MBS phosphorylation but not phosphorylation of LIMK, indicating that Gem exerts its effect by altering the substrate specificity of ROKβ

N-(6-fluoro-1H-indazol-5-yl)-6-methyl-2-oxo-4-[4-(trifluoromethyl)phenyl]-3,4-dihydro-1H-pyridine-5-carboxamide (chemical) down-regulates the activity of [this protein] by chemical inhibition.
  Evidence (PMID 19740074; Homo sapiens, HEK-293 cell): We also observed that several ROCK (Rho kinase) inhibitors such as Y-27632 and H-1152, suppressed LRRK2 with similar potency to which they inhibited [this protein]. In contrast, GSK429286A, a selective ROCK inhibitor, did not significantly inhibit LRRK2.

Y-27632 (chemical) down-regulates [this protein] by chemical inhibition.
  Evidence (Other; Homo sapiens; Selleck)

Regulated entity: ROCK2
Identifier: O75116
Protein name: Rho-associated protein kinase 2